Relations of Homo sapiens RNY4P37 in Comparative Toxicogenomics Database, through Pathway Commons

RNY4P37 is affected by aristolochic acid A [PMID 33212167].